MNXR106912: 4-methoxybenzoate,hydrogen-donor:oxygen oxidoreductase (O-demethylating)

Reaction: Reduced acceptor (MNXM1102419) + 4-methoxybenzoate (MNXM3183) + O2 (MNXM735438) = formaldehyde (MNXM1364673) + 4-hydroxybenzoate (MNXM164) + Acceptor (MNXM8975) + H2O (WATER)
Not balanced or not checked.
Compounds:
- Reduced acceptor (MNXM1102419; keggC:C00030)
- 4-methoxybenzoate (MNXM3183; chebi:16639), C8H7O3, charge -1, SMILES COC1=CC=C(C(=O)[O-])C=C1
- O2 (MNXM735438; chebi:15379), O2, charge 0, SMILES O=O
- formaldehyde (MNXM1364673; chebi:16842), CH2O, charge 0, SMILES [H]C([H])=O
- 4-hydroxybenzoate (MNXM164; chebi:17879), C7H5O3, charge -1, SMILES O=C([O-])C1=CC=C(O)C=C1
- Acceptor (MNXM8975; keggC:C00028)
- H2O (WATER; mnx:WATER), H2O, charge 0, SMILES [H]O[H]
EC numbers: 1.14.99.15 (4-methoxybenzoate monooxygenase (O-demethylating))

The same reaction in each source database:
- KEGG R01306 (4-methoxybenzoate,hydrogen-donor:oxygen oxidoreductase (O-demethylating)): 4-Methoxybenzoate + Reduced acceptor + Oxygen <=> 4-Hydroxybenzoate + Formaldehyde + Acceptor + H2O
